Pathway figure: Enrichment of Wnt signaling pathway
Paper: A Drosophila systems model of pentylenetetrazole induced locomotor plasticity responsive to antiepileptic drugs. Farhan Mohammad, et al. BMC Syst Biol. 2009;3:11-11. PMC2657775, Figure 6
Candidate Homo sapiens genes, from OCR of the figure and alias matching: NLK, PROC, SMAD4, APC, CER1, RTE1, ROCK2, RHOA

Caption: Enrichment of Wnt signaling pathway. Pink boxes indicate CG7583 extended network genes that overrepresent one or more GO processes. For details, see text.
